Text mining of the figure suggests these Homo sapiens genes: IRF3, FASLG, FAS, STAT1, TYK2

Caption: Schematic representation of the proteins involved in the interferon signaling induced in antiviral response that are significantly predicted by Ingenuity Pathway Analysis to be affected by the flow in hCMEC/D3 cells. Analysis gives the common responses to shear stress exposure at both 5 and 10 dyn.cm−2 compared to the static culture. Relative changes in protein levels are depicted by graduated shades of color coding: red, up; green, down; white, no change or not applicable; orange: activation predicted; blue: inhibition predicted. Proteins in surrounded of purple are modified only at 10 dyn.cm−2 vs static; and those surrounded of pink are modified only at 5 dyn.cm−2 vs static
Paper: Exposure of human cerebral microvascular endothelial cells hCMEC/D3 to laminar shear stress induces vascular protective responses. Nina Choublier, et al. Fluids Barriers CNS. 2022;19:41. PMC9164338, F7
Pathway figure: Exposure of human cerebral microvascular endothelial cells hCMEC/D3 to laminar shear stress induces vascular protective responses
